A compound

[Properties]
- Formula: C22H27FN2O
- Exact mass: 354.2107
- Mol weight: 354.46

[Classification]
- Narcotics and psychotropics in Japan [br08308.html] > Narcotics by Cabinet Order Article 1 (163 substances)

This compound is p-Fluorofentanyl.
KEGG compound C22769
Also called: Parafluorofentanyl; 4-Fluoro-N-(1-phenethyl-4-piperidyl)propionanilide

[Cross-references]
- CAS: 90736-23-5
- PubChem: 497620124
